spe-13 (WB:WBGene00004967)
GO-CAM causal activity model. Organism: Caenorhabditis elegans.

Annotated activities:
- WBGene00004967 acts causally upstream of or within single fertilization [PMID 3197956]